MNXR202865: reaction in the MetaNetX namespace

Reaction: L-lysyl-tRNA(Lys) (MNXM1091289) + AMP (MNXM728294) = tRNA(Lys) (MNXM1091290) + L-lysyl-5'-AMP (MNXM1129581)
Not balanced or not checked.
Compounds:
- L-lysyl-tRNA(Lys) (MNXM1091289; rheaG:9696)
- AMP (MNXM728294; chebi:456215), C10H12N5O7P, charge -2, SMILES NC1=NC=NC2=C1N=CN2[C@@H]1O[C@H](COP(=O)([O-])[O-])[C@@H](O)[C@H]1O
- tRNA(Lys) (MNXM1091290; rheaG:9697)
- L-lysyl-5'-AMP (MNXM1129581; chebi:176581), C16H27N7O8P, charge 1, SMILES NC1=NC=NC2=C1N=CN2[C@@H]1O[C@H](COP(=O)([O-])OC(=O)[C@@H]([NH3+])CCCC[NH3+])[C@@H](O)[C@H]1O

The same reaction in each source database:
- Rhea 78619: L-lysyl-5'-AMP + tRNA(Lys) = L-lysyl-tRNA(Lys) + AMP + H(+)
